# QdoR regulon

Organism: Bacillus subtilis subsp. subtilis str. 168
Source: RegPrecise 3
Regulator type: Transcription factor
Regulation mode: repressor
Size: 5 genes in 3 operons
Method: comparative genomics reconstruction; positions are relative to the first gene's start codon

Regulated operons:
- qdoR. Site: TTATATAAGTCGCTCTAC at -41 (score 4.9). Genes: qdoR (BSU39990): Transcriptional regulator of multidrug resistance regulon, TetR family.
- lmrA-lmrB. Site: ATAGACCAGTCACTATAT at -50 (score 4.9). Genes: lmrA (BSU02680): Transcriptional repressor of multidrug resistance regulon, TetR family; lmrB (BSU02670): Lincomycin resistance protein lmrB.
- qodI-yxaH. Sites: TTATATAGAACGGTCTAG at -68 (score 4.9); ATATATAGACTGGTCTAA at -36 (score 5.1). Genes: qodI (BSU39980): Quercetin 2,3-dioxygenase; yxaH (BSU39970): Putative transporter protein.

Biological process: Multidrug resistance
Effector: Quercetin; Fisetin; Tamarixetin; Galangin
Regulator family: TetR
Regulator locus tag: BSU39990
Regulog: QdoR - Bacillales
